Tnfrsf1b: innate immunity interactions
Curated in InnateDB. Organism: Mus musculus.

Grn interacts with Tnfrsf1b (physical association). coimmunoprecipitation, epithelial cell, chondrocyte, PMID 24703938; anti bait coimmunoprecipitation, PMID 24070898
Tnf interacts with Tnfrsf1b (physical association). surface plasmon resonance, PMID 11448951